Caption: Interconnection of OCU metabolism, Kennedy pathway, and SM cycle. CDP-choline is required for de novo biosynthesis of phosphatidylcholine (PC) in the Kennedy pathway. PC is used to convert ceramide to SM in the SM cycle. Diacylglycerol (DAG) and phosphorylcholine, two products of SM biosynthesis and degradation, can be used to regenerate CDP-choline and PC. Ethanol-induced shortage of CDP-choline or PC, or hydrolysis of SM, will result in reduced SM and increased ceramide levels. CDP-choline can either be directly administered (citicoline) or synthesized from choline. Choline can be regenerated from betaine through OCU metabolism
Paper: Prenatal alcohol exposure triggers ceramide-induced apoptosis in neural crest-derived tissues concurrent with defective cranial development. G Wang, et al. Cell Death Dis. 2010 May;1(5):e46. PMC3032308, Figure 5
Pathway figure: Interconnection of OCU metabolism, Kennedy pathway, and SM cycle
